Organism: Azotobacter vinelandii (strain DJ / ATCC BAA-1303)

Sub-pathway: NH(3) and pyruvate from D-alanine
Step 1 of 1: D-amino acid dehydrogenase, gene dadA (Avin_47980), UniProt C1DJZ7, EC 1.4.99.-
  a D-alpha-amino acid + A + H2O = a 2-oxocarboxylate + AH2 + NH4(+) [RHEA:18125]
  Cofactors: FAD

Pathway: D-alanine degradation (amino-acid degradation) in Azotobacter vinelandii (strain DJ / ATCC BAA-1303).
